coronene
Danio rerio, Comparative Toxicogenomics Database, MeSH C012256

Coronene results in increased expression of protein:
- cyp1a (PMID 29094189)

Effects on cell and tissue processes:
- [coronene affects larval behavior] which affects chemosensory behavior (PMID 29094189)
- coronene affects larval behavior (PMID 29094189)
- [coronene affects larval behavior] which affects optomotor response (PMID 29094189)
